Relations of Homo sapiens FUT3 in Recon X, through Pathway Commons
The pairs below are inferred automatically from reactions and complexes. Any citations are for those, not for the pair itself.

FUT3 catalyses a step that follows the step catalysed by ABO [PMID 1977660, 2121736, 11421346, 12198488, 12424536, 12493760].
FUT3 controls consumption of GDP-L-fucose(2-) [PMID 1977660, 12424536, 12493760]; alpha-D-Gal-(1->3)-beta-D-Gal-(1->4)-beta-D-GlcNAc-(1->3)-beta-D-Gal-(1->4)-beta-D-Glc-(1<->1')-Cer [PMID 1977660, 12424536, 12493760]; alpha-D-GalNAc-(1->3)-[alpha-L-Fuc-(1->2)]-beta-D-Gal-(1->3)-beta-D-GlcNAc-(1->3)-beta-D-Gal-(1->4)-beta-D-Glc-(1->1')-Cer [PMID 1977660, 12424536, 12493760]; alpha-D-Galp-(1->3)-[alpha-L-Fucp-(1->2)]-beta-D-Galp-(1->3)-beta-D-GlcpNAc-(1->3)-beta-D-Galp-(1->4)-beta-D-Glcp-(1->1')-Cer [PMID 1977660, 12424536, 12493760].
FUT3 controls production of alpha-D-GalNAc-(1->3)-[alpha-L-Fuc-(1->2)]-beta-D-Gal-(1->3)-[alpha-L-Fuc-(1->4)]-beta-D-GlcNAc-(1->3)-beta-D-Gal-(1->4)-beta-D-Glc-(1->1')-Cer [PMID 1977660, 12424536, 12493760].